The Repressive Effect of miR-148a on TGF beta-SMADs Signal Pathway Is Involved in the Glabridin-Induced Inhibition of the Cancer Stem Cells-Like Properties in Hepatocellular Carcinoma Cells
The Repressive Effect of miR-148a on TGF beta-SMADs Signal Pathway Is Involved in the Glabridin-Induced Inhibition of the Cancer Stem Cells-Like Properties in Hepatocellular Carcinoma Cells. Fei Jiang, et al. PLoS One. 2014;9(5):e96698. PMC4013140, F7

. The repressive effect of miR-148a on TGF-β/SMADs signal pathway is involved in the GLA-induced inhibition of the CSCs-like properties in HCC cells.

Candidate Homo sapiens genes, from OCR of the figure and alias matching: SMAD2, SMAD3, SMAD4
